Steroid biosynthesis in Papiliotrema laurentii
Subsystem of papla-GEM, a genome-scale metabolic model of Papiliotrema laurentii. It holds 31 reactions and 17 genes.

1. acyl-CoA:sterol acyltransferase (oleoyl-CoA:episterol), ER membrane, EC 2.3.1.26
   oleoyl-CoA + episterol ⇌ coenzyme A + episteryl oleate  (endoplasmic reticulum membrane)
   Genes: PAPLA_05949

2. acyl-CoA:sterol acyltransferase (oleoyl-CoA:ergosterol), ER membrane, EC 2.3.1.26
   oleoyl-CoA + ergosterol ⇌ coenzyme A + ergosteryl oleate  (endoplasmic reticulum membrane)
   Genes: PAPLA_05949

3. acyl-CoA:sterol acyltransferase (oleoyl-CoA:fecosterol), ER membrane, EC 2.3.1.26
   oleoyl-CoA + fecosterol ⇌ coenzyme A + fecosteryl oleate  (endoplasmic reticulum membrane)
   Genes: PAPLA_05949

4. acyl-CoA:sterol acyltransferase (oleoyl-CoA:lanosterol), ER membrane, EC 2.3.1.26
   oleoyl-CoA + lanosterol ⇌ coenzyme A + lanosteryl oleate  (endoplasmic reticulum membrane)
   Genes: PAPLA_05949

5. acyl-CoA:sterol acyltransferase (oleoyl-CoA:zymosterol), ER membrane, EC 2.3.1.26
   oleoyl-CoA + zymosterol ⇌ coenzyme A + zymosteryl oleate  (endoplasmic reticulum membrane)
   Genes: PAPLA_05949

6. acyl-CoA:sterol acyltransferase (palmitoleoyl-CoA:episterol), ER membrane, EC 2.3.1.26
   palmitoleoyl-CoA(4-) + episterol ⇌ coenzyme A + episteryl palmitoleate  (endoplasmic reticulum membrane)
   Genes: PAPLA_05949

7. acyl-CoA:sterol acyltransferase (palmitoleoyl-CoA:ergosterol), ER membrane, EC 2.3.1.26
   palmitoleoyl-CoA(4-) + ergosterol ⇌ coenzyme A + ergosteryl palmitoleate  (endoplasmic reticulum membrane)
   Genes: PAPLA_05949

8. acyl-CoA:sterol acyltransferase (palmitoleoyl-CoA:fecosterol), ER membrane, EC 2.3.1.26
   palmitoleoyl-CoA(4-) + fecosterol ⇌ coenzyme A + fecosteryl palmitoleate  (endoplasmic reticulum membrane)
   Genes: PAPLA_05949

9. acyl-CoA:sterol acyltransferase (palmitoleoyl-CoA:lanosterol), ER membrane, EC 2.3.1.26
   palmitoleoyl-CoA(4-) + lanosterol ⇌ coenzyme A + lanosteryl palmitoleate  (endoplasmic reticulum membrane)
   Genes: PAPLA_05949

10. acyl-CoA:sterol acyltransferase (palmitoleoyl-CoA:zymosterol), ER membrane, EC 2.3.1.26
   palmitoleoyl-CoA(4-) + zymosterol ⇌ coenzyme A + zymosteryl palmitoleate  (endoplasmic reticulum membrane)
   Genes: PAPLA_05949

11. C-s24 sterol reductase, EC 1.3.1.71
   ergosta-5,7,22,24(28)-tetraen-3beta-ol + H+ + NADPH → ergosterol + NADP(+)  (endoplasmic reticulum)
   Genes: PAPLA_00543

12. lanosterol synthase, EC 5.4.99.7
   (S)-2,3-epoxysqualene → lanosterol  (cytoplasm)
   Genes: PAPLA_02991 or PAPLA_02993

13. cytochrome P450 lanosterol 14-alpha-demethylase (NADP), EC 1.14.13.70, 1.6.2.4
   2 H+ + lanosterol + 3 NADPH + 3 oxygen → 4,4-dimethyl-5alpha-cholesta-8,14,24-trien-3beta-ol + formate + 4 H2O + 3 NADP(+)  (cytoplasm)
   Genes: PAPLA_04643 and PAPLA_02502

14. C-14 sterol reductase, EC 1.3.1.70
   4,4-dimethyl-5alpha-cholesta-8,14,24-trien-3beta-ol + H+ + NADPH → 14-demethyllanosterol + NADP(+)  (cytoplasm)
   Genes: PAPLA_04602

15. C-4 sterol methyl oxidase (4,4-dimethylzymosterol), EC 1.14.13.72
   14-demethyllanosterol + 3 H+ + 3 NADPH + 3 oxygen → 4beta-methylzymosterol-4alpha-carboxylic acid + 4 H2O + 3 NADP(+)  (cytoplasm)
   Genes: PAPLA_03797

16. C-3 sterol dehydrogenase (4-methylzymosterol), EC 1.1.1.170
   4beta-methylzymosterol-4alpha-carboxylic acid + NAD → 3-dehydro-4-methylzymosterol + carbon dioxide + H+ + NADH  (cytoplasm)
   Genes: PAPLA_01122

17. C-3 sterol keto reductase (4-methylzymosterol), EC 1.1.1.270
   3-dehydro-4-methylzymosterol + H+ + NADPH → 4alpha-methylzymosterol + NADP(+)  (cytoplasm)
   Genes: PAPLA_04309

18. C-4 methyl sterol oxidase, EC 1.14.13.72
   4alpha-methylzymosterol + H+ + NADPH + oxygen → H2O + NADP(+) + zymosterol intermediate 1a  (cytoplasm)
   Genes: PAPLA_03797

19. C-3 sterol dehydrogenase, EC 1.1.1.170
   NADP(+) + zymosterol intermediate 1c → carbon dioxide + H+ + NADPH + zymosterol intermediate 2  (cytoplasm)
   Genes: PAPLA_01122

20. C-3 sterol keto reductase (zymosterol), EC 1.1.1.270
   H+ + NADPH + zymosterol intermediate 2 → NADP(+) + zymosterol  (cytoplasm)
   Genes: PAPLA_04309

21. S-adenosyl-methionine delta-24-sterol-c-methyltransferase, EC 2.1.1.41
   S-adenosyl-L-methionine + zymosterol → fecosterol + H+ + S-adenosyl-L-homocysteine  (cytoplasm)
   Genes: PAPLA_03982

22. C-8 sterol isomerase, EC 5.-.-.-
   fecosterol → episterol  (cytoplasm)
   Genes: PAPLA_05274

23. C-5 sterol desaturase, EC 1.14.19.20
   episterol + H+ + NADPH + oxygen → ergosta-5,7,24(28)-trien-3beta-ol + 2 H2O + NADP(+)  (cytoplasm)
   Genes: PAPLA_01518

24. C-22 sterol desaturase (NADP), EC 1.14.19.41
   ergosta-5,7,24(28)-trien-3beta-ol + H+ + NADPH + oxygen → ergosta-5,7,22,24(28)-tetraen-3beta-ol + 2 H2O + NADP(+)  (cytoplasm)
   Genes: PAPLA_05766

25. C-4 methyl sterol oxidase, EC 1.14.13.72
   H+ + NADPH + oxygen + zymosterol intermediate 1a → 2 H2O + NADP(+) + zymosterol intermediate 1b  (cytoplasm)
   Genes: PAPLA_03797

26. C-4 methyl sterol oxidase, EC 1.14.13.72
   H+ + NADPH + oxygen + zymosterol intermediate 1b → H2O + NADP(+) + zymosterol intermediate 1c  (cytoplasm)
   Genes: PAPLA_03797

27. squalene epoxidase (NAD), EC 1.14.14.17
   H+ + NADH + oxygen + squalene → (S)-2,3-epoxysqualene + H2O + NAD  (endoplasmic reticulum)
   Genes: PAPLA_02897

28. squalene epoxidase (NADP), EC 1.14.14.17
   H+ + NADPH + oxygen + squalene → (S)-2,3-epoxysqualene + H2O + NADP(+)  (endoplasmic reticulum)
   Genes: PAPLA_02897

29. squalene synthase, EC 2.5.1.21
   2 farnesyl diphosphate + H+ + NADPH → 2 diphosphate + NADP(+) + squalene  (cytoplasm)
   Genes: PAPLA_00739

30. ergosteryl ester hydrolase (16:1), lipid particle, EC 3.1.1.13
   ergosteryl palmitoleate + H2O → ergosterol + H+ + palmitoleate  (lipid particle)
   Genes: PAPLA_01472

31. ergosteryl ester hydrolase (18:1), lipid particle, EC 3.1.1.13
   H2O + ergosteryl oleate → ergosterol + H+ + oleate  (lipid particle)
   Genes: PAPLA_01472